Caption: . Schematic representation of the Bx biosynthetic pathway showing enzymatic reactions catalysed by the gene products of TaBx1-TaBx5 (in the plastids and microsomes) in hexaploid wheat [].
Paper: Adaptive evolution of benzoxazinoids in wild emmer wheat, Triticum dicoccoides, at "Evolution Canyon", Mount Carmel, Israel. Yuval Ben-Abu, et al. PLoS One. 2018;13(2):e0190424. PMC5800564, F2
Pathway figure: Adaptive evolution of benzoxazinoids in wild emmer wheat, Triticum dicoccoides, at "Evolution Canyon", Mount Carmel, Israel
